panaxydol
Homo sapiens, Comparative Toxicogenomics Database, MeSH C055778

Panaxydol results in increased expression of protein:
- CDKN1A, RB1 (PMID 19450571)

Panaxydol results in decreased expression of mRNA:
- ID1, ID2 (PMID 19450571)

Panaxydol results in decreased secretion of protein:
- AFP (PMID 19450571)

Panaxydol results in increased secretion of protein:
- ALB (PMID 19450571)

Panaxydol results in increased expression of mRNA:
- CDKN1A (PMID 19450571)

Panaxydol results in increased expression of protein modified form:
- RB1 (PMID 19450571)
